A biosynthetic gene cluster
Organism: Aspergillus californicus (NCBI taxon 1810905)
Biosynthetic class: NRPS, Type I; PKS, Type I
Locus: MU996531.1, positions 326486-341396. Evidence linking the locus to the compound: Knock-out studies [doi:10.1021/acs.orglett.1c03792]; Heterologous expression [doi:10.1021/acs.orglett.1c03792]; Gene expression correlated with compound production [doi:10.1021/acs.orglett.1c03792]
Annotation: completeness unknown, quality questionable.

References: doi:10.1021/acs.orglett.1c03792

This cluster makes calipyridone A, calipyridone B, calipyridone C (MIBiG BGC0003238).

Compounds
calipyridone A: C19H20N2O4, 340.1496 Da; SMILES O=C([C@@H](N1C(C=C(C=C1C)OC)=O)CC2=CNC3=C2C=CC=C3)OC; structure evidence: NMR [doi:10.1021/acs.orglett.1c03792]; Other (ECD) [doi:10.1021/acs.orglett.1c03792]; Mass spectrometry [doi:10.1021/acs.orglett.1c03792]; database ids pubchem:169492506
calipyridone B: C18H18N2O4, 326.1351 Da; SMILES O=C([C@@H](N1C(C=C(C=C1C)O)=O)CC2=CNC3=C2C=CC=C3)OC; structure evidence: NMR [doi:10.1021/acs.orglett.1c03792]; MS/MS [doi:10.1021/acs.orglett.1c03792]; Mass spectrometry [doi:10.1021/acs.orglett.1c03792]; database ids pubchem:169492507
calipyridone C: C17H16N2O4, 312.1194 Da; SMILES O=C([C@@H](N1C(C=C(C=C1C)O)=O)CC2=CNC3=C2C=CC=C3)O; structure evidence: NMR [doi:10.1021/acs.orglett.1c03792]; MS/MS [doi:10.1021/acs.orglett.1c03792]; Mass spectrometry [doi:10.1021/acs.orglett.1c03792]; database ids pubchem:169492508